Organism: Homo sapiens

Components:
CDK11B (Cyclin-dependent kinase 11B, UniProt P21127-12)
CCNL1 (Cyclin-L1, UniProt Q9UK58)

EC: 2.7.11.22
Evidence: biological system reconstruction evidence based on paralogy evidence used in manual assertion (ECO:0005546)

Complex: Cyclin L1-CDK11B(p58) complex
Complex Portal accession: CPX-346

Cyclin-dependent protein kinase complex. Appears to be involved in early events in the establishment of the centromere protection machinery and is required for centrosome maturation and centriole duplication, including sister chromatid cohesion. Also plays a role in apoptosis, apparently by phosphorylating and down-regulating members of the BCL-2 family of proteins. The p58 isoform of CDK11B (P21127-12) is expressed during G2 and M phases, upon activation of an internal ribosome entry site present in the CDK11 mRNA.

Properties: CDKs have a two-lobed structure. The amino-terminal lobe contains beta-sheets, the carboxy-terminal lobe is rich in alpha-helices, and the active site is sandwiched in-between. In the cyclin-free, monomeric form the CDK catalytic cleft is closed by a region known as the T-loop, preventing enzymatic activity. Cyclin binding leads to a conformational change, enabling activation of catalytic activity.

Gene Ontology: cyclin-dependent protein serine/threonine kinase activity (GO:0004693); regulation of apoptotic process (GO:0042981); cyclin-dependent protein kinase holoenzyme complex (GO:0000307); regulation of centrosome cycle (GO:0046605); regulation of cell cycle (GO:0051726); protein kinase activity (GO:0004672)